Reaction: H(+) (MNXM1) + lovastatin (MNXM60387) + O2 (MNXM735438) + NADPH (MNXM738702) = NADP(+) (MNXM5) + 6'-beta-hydroxy-lovastatin lactone form (MNXM744463) + H2O (WATER)
Mass and charge balanced.
Compounds:
- H(+) (MNXM1; mnx:PROTON), H, charge 1, SMILES [H+]
- lovastatin (MNXM60387; chebi:40303), C24H36O5, charge 0, SMILES CC[C@H](C)C(=O)O[C@H]1C[C@@H](C)C=C2C=C[C@H](C)[C@H](CC[C@@H]3C[C@@H](O)CC(=O)O3)[C@H]21
- O2 (MNXM735438; chebi:15379), O2, charge 0, SMILES O=O
- NADPH (MNXM738702; chebi:57783), C21H26N7O17P3, charge -4, SMILES NC(=O)C1=CN([C@@H]2O[C@H](COP(=O)([O-])OP(=O)([O-])OC[C@H]3O[C@@H](N4C=NC5=C4N=CN=C5N)[C@H](OP(=O)([O-])[O-])[C@@H]3O)[C@@H](O)[C@H]2O)C=CC1
- NADP(+) (MNXM5; chebi:58349), C21H25N7O17P3, charge -3, SMILES NC(=O)C1=CC=C[N+]([C@@H]2O[C@H](COP(=O)([O-])OP(=O)([O-])OC[C@H]3O[C@@H](N4C=NC5=C4N=CN=C5N)[C@H](OP(=O)([O-])[O-])[C@@H]3O)[C@@H](O)[C@H]2O)=C1
- 6'-beta-hydroxy-lovastatin lactone form (MNXM744463; biggM:6hlvst), C24H36O6, charge 0, SMILES CCC(C)C(=O)OC1CC(C)(O)C=C2C=CC(C)C(CCC3CC(O)CC(=O)O3)C21
- H2O (WATER; mnx:WATER), H2O, charge 0, SMILES [H]O[H]

The same reaction in each source database:
- BiGG: H2O H2O + Nicotinamide adenine dinucleotide phosphate + 6'-beta-hydroxy-lovastatin lactone form = H+ + Nicotinamide adenine dinucleotide phosphate - reduced + O2 O2 + Lovastatin lactone form
- VMH: O2 + h + Nicotinamide adenine dinucleotide phosphate - reduced + lovastatin lactone form => Water + Nicotinamide adenine dinucleotide phosphate + 6-beta-hydroxy-lovastatin lactone form

Names: Oxidation of lovastatin to 6-beta-hydroxy-lovastatin in hepatocytes

Source identifiers: BiGG LVSTOXD6Hhep, VMH LVSTOXD6Hhep
MetaNetX MNXR159482
